iCstr1116FB23 (BioModels MODEL2304270004): Glycine, serine and threonine metabolism
Organism: Corynebacterium striatum
26 reactions and 33 genes.

- L-Aspartate + ATP ⇌ 4-Phospho-L-aspartate + ADP in the default. Aspartate kinase (EC 2.7.2.4), encoded by I6I73_06695. Rhea 23776, 23777; KEGG R00480; MetaNetX MNXR96085.
- L-Aspartate 4-semialdehyde + NADP+ + Phosphate ⇌ 4-Phospho-L-aspartate + H+ + NADPH in the default. Aspartate-semialdehyde dehydrogenase (EC 1.2.1.11), encoded by I6I73_06690. Rhea 24284, 24285; KEGG R02291; MetaNetX MNXR96039.
- L-Allo-threonine + NADP+ ⇌ L-2-Amino-3-oxobutanoate + H+ + NADPH in the default. L-allo-threonine dehydrogenase (EC 1.1.1.381), encoded by I6I73_07155. Rhea 30055, 30056; KEGG R10851; MetaNetX MNXR96121.
- Choline + NAD+ → Betaine aldehyde + H+ + NADH in the default. Choline dehydrogenase (EC 1.1.1.1), encoded by I6I73_07140 or I6I73_08080. Rhea 33051, 33052; KEGG R08557; MetaNetX MNXR96697.
- Betaine aldehyde + H2O + NAD+ → Glycine betaine + 2 H+ + NADH in the default. Betaine-aldehyde dehydrogenase (EC 1.2.1.8), encoded by I6I73_07150. Rhea 15305, 15306; KEGG R02565; MetaNetX MNXR96237.
- Betaine aldehyde + H2O + NADP+ → Glycine betaine + 2 H+ + NADPH in the default. Betaine-aldehyde dehydrogenase (EC 1.2.1.8), encoded by I6I73_07150. Rhea 30067, 30068; KEGG R02566; MetaNetX MNXR96238.
- H+ + Hydroxypyruvate + NADH → (R)-Glycerate + NAD+ in the default. Hydroxypyruvate reductase (NADH) (EC 1.1.1.26, 1.1.1.29, 1.1.1.81), encoded by I6I73_10755. Rhea 17905, 17906; KEGG R01388; MetaNetX MNXR100325.
- ATP + (R)-Glycerate → 3-Phospho-D-glycerate + ADP + H+ in the default. Glycerate kinase (EC 2.7.1.31), encoded by I6I73_11920. Rhea 23516, 23517; KEGG R01514; MetaNetX MNXR100328.
- 3-Phospho-D-glycerate + NAD+ → 3-Phosphohydroxypyruvate + H+ + NADH in the default. Phosphoglycerate dehydrogenase (EC 1.1.1.95), encoded by I6I73_10755 or I6I73_02030. Rhea 12641, 12642; KEGG R01513; MetaNetX MNXR102527.
- 3-Phosphohydroxypyruvate + L-Glutamate → 2-Oxoglutarate + O-Phospho-L-serine in the default. Phosphoserine transaminase (EC 2.6.1.52), encoded by I6I73_03835. Rhea 14329, 14330; KEGG R04173; MetaNetX MNXR103225.
- H2O + O-Phospho-L-serine → Phosphate + L-Serine in the default. Phosphoserine phosphatase (L-serine) (EC 3.1.3.3), encoded by I6I73_01545 or (I6I73_07645 and I6I73_06125 and I6I73_10030). Rhea 21208, 21209; KEGG R00582; MetaNetX MNXR103260.
- L-Serine + 5,6,7,8-Tetrahydrofolate ⇌ Glycine + H2O + 5,10-Methylenetetrahydrofolate in the default. Glycine hydroxymethyltransferase, reversible (EC 2.1.2.1), encoded by I6I73_03085. Rhea 15481, 15482; KEGG R00945; MetaNetX MNXR100142.
- Glycine + H+ + Lipoylprotein S2X → S Aminomethyldihydrolipoylprotein CH6NS2X + CO2 in the default. Glycine-cleavage complex (EC 1.4.4.2), encoded by I6I73_11430 or I6I73_11435. KEGG R03425; MetaNetX MNXR100067.
- S Aminomethyldihydrolipoylprotein CH6NS2X + 5,6,7,8-Tetrahydrofolate → Dihydrolipolprotein H2S2X + 5,10-Methylenetetrahydrofolate + Ammonium in the default. Glycine cleavage complex (EC 2.1.2.10), encoded by I6I73_11430 or (I6I73_11425 and I6I73_11430). KEGG R04125; MetaNetX MNXR100068.
- Dihydrolipolprotein H2S2X + NAD+ → H+ + Lipoylprotein S2X + NADH in the default. Glycine-cleavage complex (EC 1.8.1.4), encoded by I6I73_04860. KEGG R03815; MetaNetX MNXR100069.
- L-Serine → Ammonium + Pyruvate in the default. L-serine deaminase (EC 4.3.1.15, 4.3.1.17, 4.3.1.19), encoded by I6I73_00265 or I6I73_00755. Rhea 19169, 19170; KEGG R00220, R00223; MetaNetX MNXR104339.
- C'-(3-Indolyl)-glycerol 3-phosphate + L-Serine → Glyceraldehyde 3-phosphate + H2O + L-Tryptophan in the default. Tryptophan synthase (indoleglycerol phosphate) (EC 4.2.1.20), encoded by I6I73_08005 or (I6I73_08000 and I6I73_08005). Rhea 10532, 10533; KEGG R02722; MetaNetX MNXR104343.
- D-Glycerate 2-phosphate ⇌ 3-Phospho-D-glycerate in the default. Phosphoglycerate mutase (EC 5.4.2.1, 5.4.2.11, 5.4.2.12), encoded by I6I73_08710 or I6I73_10795 or I6I73_06030 or I6I73_06170. Rhea 15901, 15902; KEGG R01518; MetaNetX MNXR102547.
- ATP + (R)-Glycerate → D-Glycerate 2-phosphate + ADP + H+ in the default. Glycerate kinase (EC 2.7.1.165, 2.7.1.31), encoded by I6I73_11920. Rhea 27377, 27378; KEGG R08572; MetaNetX MNXR100329.
- H+ + Hydroxypyruvate + NADPH → (R)-Glycerate + NADP+ in the default. Hydroxypyruvate reductase (NADPH) (EC 1.1.1.79, 1.1.1.81), encoded by I6I73_10755. Rhea 18657, 18658; KEGG R01392; MetaNetX MNXR100336.
- L-Homoserine + NADP+ ⇌ L-Aspartate 4-semialdehyde + H+ + NADPH in the default. Homoserine dehydrogenase (NADPH) (EC 1.1.1.3), encoded by I6I73_02485. Rhea 15761, 15762; KEGG R01775; MetaNetX MNXR100734.
- ATP + L-Homoserine → ADP + H+ + O-Phospho-L-homoserine in the default. Homoserine kinase (EC 2.7.1.39), encoded by I6I73_02480. Rhea 13985, 13986; KEGG R01771; MetaNetX MNXR100737.
- H2O + O-Phospho-L-homoserine → Phosphate + L-Threonine in the default. Threonine synthase (EC 4.2.3.1), encoded by I6I73_11370. Rhea 10840, 10841; KEGG R01466; MetaNetX MNXR104846.
- L-Threonine → Acetaldehyde + Glycine in the default. Threonine aldolase (EC 4.1.2.48, 4.1.2.5), encoded by I6I73_05235. Rhea 19625, 19626; KEGG R00751; MetaNetX MNXR104833.
- NAD+ + L-Threonine → L-2-Amino-3-oxobutanoate + H+ + NADH in the default. L-threonine dehydrogenase (EC 1.1.1.103), encoded by I6I73_06405. Rhea 13161, 13162; KEGG R01465; MetaNetX MNXR103402.
- L-Threonine → 2-Oxobutanoate + Ammonium in the default. L-threonine deaminase (EC 4.3.1.19), encoded by I6I73_11770 or I6I73_00265. Rhea 22108, 22109; KEGG R00996; MetaNetX MNXR104714.